MNXR120732: reaction in the MetaNetX namespace

Reaction: N-acetyldemethylphosphinothricinyl-L-alanyl-[PhsB non-ribosomal peptide synthase] (MNXM163856) + a PhsA non-ribosomal peptide synthase (MNXM164490) + H(+) (MNXM1) = L-alanyl-[PhsB non-ribosomal peptide synthase] (MNXM164862) + N-acetyldemethylphosphinothricinyl-[PhsA non-ribosomal peptide synthase] (MNXM164944)
Mass and charge balanced.
Compounds:
- N-acetyldemethylphosphinothricinyl-L-alanyl-[PhsB non-ribosomal peptide synthase] (MNXM163856; metacycM:AcDMPT-L-Alanyl-PhsB), C23H39N5O13P2S*2, charge -2, SMILES [*]N[C@@H](COP(=O)([O-])OCC(C)(C)[C@@H](O)C(=O)NCCC(=O)NCCSC(=O)[C@H](C)NC(=O)[C@H](CC[PH](=O)[O-])NC(C)=O)C([*])=O
- a PhsA non-ribosomal peptide synthase (MNXM164490; metacycM:PhsA), C14H25N3O8PS*2, charge -1, SMILES [*]N[C@@H](COP(=O)([O-])OCC(C)(C)[C@@H](O)C(=O)NCCC(=O)NCCS)C([*])=O
- H(+) (MNXM1; mnx:PROTON), H, charge 1, SMILES [H+]
- L-alanyl-[PhsB non-ribosomal peptide synthase] (MNXM164862; metacycM:L-Alanyl-PhsB), C17H31N4O9PS*2, charge 0, SMILES [*]N[C@@H](COP(=O)([O-])OCC(C)(C)[C@@H](O)C(=O)NCCC(=O)NCCSC(=O)[C@H](C)[NH3+])C([*])=O
- N-acetyldemethylphosphinothricinyl-[PhsA non-ribosomal peptide synthase] (MNXM164944; metacycM:AcDMPT-PhsA), C20H34N4O12P2S*2, charge -2, SMILES [*]N[C@@H](COP(=O)([O-])OCC(C)(C)[C@@H](O)C(=O)NCCC(=O)NCCSC(=O)[C@H](CC[PH](=O)[O-])NC(C)=O)C([*])=O
EC numbers: 2.3.1

The same reaction in each source database:
- MetaCyc RXN-17192: N-acetyldemethylphosphinothricinyl-[PhsA non-ribosomal peptide synthase] + L-alanyl-[PhsB non-ribosomal peptide synthase] => N-acetyldemethylphosphinothricinyl-L-alanyl-[PhsB non-ribosomal peptide synthase] + a PhsA non-ribosomal peptide synthase + H+
